Organism: Homo sapiens

Regulation collected from pathway and interaction resources:
GABPB1 (GA-binding protein subunit beta-1) inhibits [this gene product] [HPRD, Lit-BM-17, SIGNOR, SPIKE; PMID 10675337, 17145710]
ZBTB17 (Zinc finger and BTB domain-containing protein 17) inhibits [this gene product] [HPRD, Lit-BM-17, SPIKE, Wang; PMID 12244100, 17145710]
ATR (Serine/threonine-protein kinase ATR) acts on [this gene product] [SPIKE; PMID 17478428]
GABPB2 (GA-binding protein subunit beta-2) inhibits [this gene product] [SIGNOR; PMID 10675337]
YY1 (Transcriptional repressor protein YY1) induces transcription of [this gene product] [DoRothEA-A, ENCODE-proximal, ExTRI, HOCOMOCO, HTRI, HTRIdb, JASPAR, NTNU.Curated, TRRUST, DoRothEA confidence A; PMID 23000143, 8661027]
E2F4 (Transcription factor E2F4) induces transcription of [this gene product] [ARACNe-GTEx, ReMap, TRRUST, DoRothEA confidence A; PMID 14532282]
ESR1 (Estrogen receptor) regulates transcription of [this gene product] [HTRIdb; PMID 18414489]
SREBF1 (Sterol regulatory element-binding protein 1) induces transcription of [this gene product] [ExTRI, NTNU.Curated; PMID 19292868]
STAT1 (Signal transducer and activator of transcription 1-alpha/beta) represses transcription of [this gene product] [ORegAnno, PAZAR, DoRothEA confidence A; PMID 22951020]
Binding partners, no direction known: ASH2L [HINT, IntAct, SPIKE; PMID 12670868, 15199122, 23870121, 33961781, 17145710]; BAP1 [BioGRID, HINT, InnateDB, IntAct; PMID 19188440, 19615732, 19815555, 20805357, 24211834, 33961781]; CBLC [KEGG]; CREBZF [BioGRID, ELM, HINT, HPRD, HuRI, IntAct, LMPID, Lit-BM-17, SPIKE; PMID 10871379, 15705566, 18391022, 12235138]; E2F1 [ELM, HINT, LMPID, Lit-BM-17; PMID 16633736, 17612494, 20622854]; E2F4 [ELM, LMPID, Lit-BM-17; PMID 16633736, 17612494]; EGR2 [HPRD, SPIKE; PMID 14532282, 17145710]; GABPA [HPRD, Lit-BM-17, SPIKE; PMID 10675337, 17145710]; [this gene product] [HINT, HPRD, Lit-BM-17; PMID 11384994, 12670868, 23045687, 12235138, 12271126]; HCFC1R1 [BioGRID, ELM, HPRD, LMPID; PMID 12235138]; IRF2 [HINT, InnateDB; PMID 21903422, 30833792]; KMT2A [HINT, HPRD, SPIKE; PMID 15199122, 23870121, 17145710]; OGT [BioGRID, HINT, HPRD, IntAct, SPIKE; PMID 21285374, 12670868, 21295698, 24311690, 30285435, 32994395, 17145710]; PDCD2 [HPRD, Lit-BM-17; PMID 12149646]; POU2F1 [BioGRID, HINT, SPIKE; PMID 10629049, 8454622, 9889203, 17145710]; PPRC1 [ELM, LMPID; PMID 18343819]; SETD1A [SPIKE; PMID 12670868, 17145710]; SIN3A [BioGRID, HPRD, IntAct, Lit-BM-17, SPIKE; PMID 20126307, 15199122, 12670868, 17145710]; SP1 [HINT, HPRD, IntAct, SPIKE; PMID 10976766, 12670868, 16713569]; THAP1 [ELM, HINT, LMPID, Lit-BM-17; PMID 20200153, 28486698]; THAP11 [HINT, HPRD, IntAct, Lit-BM-17, SPIKE; PMID 18585351, 33961781, 22371484, 26186194]; THAP3 [ELM, HINT, LMPID; PMID 20200153, 33961781]; WDR5 [HINT, IntAct, SPIKE; PMID 12670868, 15960975, 17145710]; YY1 [SPIKE; PMID 20805357]

Intercellular roles and location: extracellular, intracellular
NetPath pathways: Thymic stromal lymphopoietin (TSLP)

Target: HCFC1
Identifier: P51610
Protein name: Host cell factor 1